Class IB PI3K non-lipid kinase events
Signed pathway graph from NCI-PID. Organism: Homo sapiens.

PI3K Class IB family activates or gives rise to (+) PI3K Class IB family; MAP2K1
MAP2K1 activates or gives rise to (+) MAPK1
PI3K Class IB/PDE3B is a complex of PDE3B, PI3K Class IB family
PI3K Class IB/PDE3B suppresses (-) cAMP biosynthetic process (process)
cAMP promotes (+) cAMP biosynthetic process (process)

Genes (3): MAP2K1, MAPK1, PDE3B